Enzyme: Grk1
Species: Mus musculus
Database: iPTMnet
Note: the organism is that of the substrates

Substrates (phosphorylation sites) (1):
- Grk1 (G protein-coupled receptor kinase 1): S21 (UniProt); PMID 21504899
